SynGO synapse annotation of Fam107a
GO-CAM causal activity model. Organism: Mus musculus.
Rationale: Golgi-Cox staining revealed a significant reduction of spine density on apical dendrites of CA3 and CA1 pyramidal neurons of mice with increased DRR1 expression (Fig. 5B). "Mechanistically, we consider it unlikely that DRR1 acts indirectly on actin, as we observed the bundling effect with purified recombinant DRR1 and purified actin preparations. DRR1 may instead act similarly to the known actin cross-linking proteins β-actinin, filamin, or spectrin (5, 13), with either two binding sites for actin or the ability to dimerize. ... Because enhanced levels of DRR1 in neuronal cells hampered neurite outgrowth, but had no effect on already developed neurites, it is likely that DRR1 affects the formation and stability of spines, a process recently discovered as essential for learning and memory". Experimental description: Results: "Golgi-Cox staining revealed a significant reduction of spine density on apical dendrites of CA3 and CA1 pyramidal neurons of mice with increased DRR1 expression (Fig. 5B)."

Annotated activities:
1. activity of Fam107a [cell-based assay, confocal microscopy, over expression analysis: PMID 21969592]
   part of: regulation of postsynapse assembly (occurs in glutamatergic synapse (part of hippocampal formation)) [PMID 21969592]

Gene products: Fam107a